Olfr1302 (MGI:MGI:3031136)
GO-CAM causal activity model. Organism: Mus musculus.

Annotated activities:
- Or4k52 acts causally upstream of or within G protein-coupled receptor signaling pathway [PMID 14611657]
- Or4k52 acts causally upstream of or within sensory perception of smell [PMID 14611657]
- Or4k52 has olfactory receptor activity [PMID 14611657]
Other statements:
- Or4k52 (located in membrane) [PMID 14611657]